RWDD4 (RWD domain containing 4)
Signalling relations curated in SPIKE. Organism: Homo sapiens.

Interacts with: KCTD17 (Y2H) [PMID 16189514]